A lipid-related gene of Saccharomyces cerevisiae S288c (LIPID MAPS Proteome Database).

EC Number: 2.3.1.199

Name of this entry: ELO1, fatty acid elongase ELO1 (Saccharomyces cerevisiae S288c).